EC 6.5.1.7: DNA ligase (ATP, ADP or GTP) (BRENDA)
Reaction: (deoxyribonucleotide)n-3'-hydroxyl + 5'-(5'-diphosphoadenosine)-(deoxyribonucleotide)m = (deoxyribonucleotide)n+m + AMP
Class: Ligases > Forming phosphoric-ester bonds > Ligases that form phosphoric-ester bonds (only sub-subclass identified to date)
Synonyms: Hbu DNA ligase, multiple cofactor-dependent DNA ligase, Szi DNA ligase

Protein:
- Sulfophobococcus zilligii, Sulfophobococcus zilligii DSM Z 11193, Hyperthermus butylicus, Hyperthermus butylicus DSM Z 5456 [Sun 2008, Supangat 2010, Kim 2013]

Reaction and mechanism:
- ADP + (deoxyribonucleotide)n-3'-hydroxyl + 5'-phospho-(deoxyribonucleotide)m = (deoxyribonucleotide)n+m + AMP + phosphate ((2)); Hyperthermus butylicus [Kim 2013]
- ATP + (deoxyribonucleotide)n-3'-hydroxyl + 5'-phospho-(deoxyribonucleotide)m = (deoxyribonucleotide)n+m + AMP + diphosphate ((1)); Hyperthermus butylicus [Kim 2013]
- GTP + (deoxyribonucleotide)n-3'-hydroxyl + 5'-phospho-(deoxyribonucleotide)m = (deoxyribonucleotide)n+m + GMP + diphosphate ((3)); Hyperthermus butylicus [Kim 2013]

Natural substrates and products:
- ADP + (deoxyribonucleotide)n + (deoxyribonucleotide)m -> AMP + phosphate + (deoxyribonucleotide)n+m (multiple cofactor specificity of the DNA ligase from Sulfophobococcus zilligii may possibly be attributed to the ease of decomposition of ATP at the high temperatures. Due to limited amount of ATP, other NTPs might have been employed as alternative energy sources. This unique biochemical feature seems to have evolved to permit survival under unusual conditions); Sulfophobococcus zilligii [Sun 2008]
- ADP + (deoxyribonucleotide)n + (deoxyribonucleotide)m -> AMP + phosphate + (deoxyribonucleotide)n+m (the multiple cofactor specificity of the the enzyme may possibly be attributed to the ease of ATP decomposition at the high temperatures at which hyperthermophiles grow); Hyperthermus butylicus [Kim 2013]
- ATP + (deoxyribonucleotide)n + (deoxyribonucleotide)m -> AMP + diphosphate + (deoxyribonucleotide)n+m (multiple cofactor specificity of the DNA ligase from Sulfophobococcus zilligii may possibly be attributed to the ease of decomposition of ATP at the high temperatures. Due to limited amount of ATP, other NTPs might have been employed as alternative energy sources. This unique biochemical feature seems to have evolved to permit survival under unusual conditions); Sulfophobococcus zilligii, Sulfophobococcus zilligii DSM Z 11193 [Sun 2008]
- ATP + (deoxyribonucleotide)n + (deoxyribonucleotide)m -> AMP + diphosphate + (deoxyribonucleotide)n+m (the multiple cofactor specificity of the the enzyme may possibly be attributed to the ease of ATP decomposition at the high temperatures at which hyperthermophiles grow); Hyperthermus butylicus, Hyperthermus butylicus DSM Z 5456 [Kim 2013]
- GTP + (deoxyribonucleotide)n + (deoxyribonucleotide)m -> GMP + diphosphate + (deoxyribonucleotide)n+m (multiple cofactor specificity of the DNA ligase from Sulfophobococcus zilligii may possibly be attributed to the ease of decomposition of ATP at the high temperatures. Due to limited amount of ATP, other NTPs might have been employed as alternative energy sources. This unique biochemical feature seems to have evolved to permit survival under unusual conditions); Sulfophobococcus zilligii, Sulfophobococcus zilligii DSM Z 11193 [Sun 2008]
- GTP + (deoxyribonucleotide)n + (deoxyribonucleotide)m -> GMP + diphosphate + (deoxyribonucleotide)n+m (the multiple cofactor specificity of the the enzyme may possibly be attributed to the ease of ATP decomposition at the high temperatures at which hyperthermophiles grow); Hyperthermus butylicus, Hyperthermus butylicus DSM Z 5456 [Kim 2013]

Substrates and products:
- activity with CTP, TTP or NAD+ is lees than 5% compared to the activity with ATP; Sulfophobococcus zilligii, Sulfophobococcus zilligii DSM Z 11193 [Sun 2008]
- no activity with NAD+, CTP or TTP; Hyperthermus butylicus, Hyperthermus butylicus DSM Z 5456 [Kim 2013]
- ADP + (deoxyribonucleotide)n + (deoxyribonucleotide)m -> AMP + phosphate + (deoxyribonucleotide)n+m (72% nick-closing activity as compared with ATP); Sulfophobococcus zilligii [Sun 2008]
- ADP + (deoxyribonucleotide)n + (deoxyribonucleotide)m -> AMP + phosphate + (deoxyribonucleotide)n+m (95% nick-closing activity when compared with ATP); Hyperthermus butylicus [Kim 2013]
- ATP + (deoxyribonucleotide)n + (deoxyribonucleotide)m -> AMP + diphosphate + (deoxyribonucleotide)n+m; Hyperthermus butylicus, Hyperthermus butylicus DSM Z 5456 [Kim 2013]
- ATP + (deoxyribonucleotide)n + (deoxyribonucleotide)m -> AMP + diphosphate + (deoxyribonucleotide)n+m (nick-closing activity); Sulfophobococcus zilligii, Sulfophobococcus zilligii DSM Z 11193 [Sun 2008]
- GTP + (deoxyribonucleotide)n + (deoxyribonucleotide)m -> GMP + diphosphate + (deoxyribonucleotide)n+m (63% nick-closing activity as compared with ATP); Sulfophobococcus zilligii, Sulfophobococcus zilligii DSM Z 11193 [Sun 2008]
- GTP + (deoxyribonucleotide)n + (deoxyribonucleotide)m -> GMP + diphosphate + (deoxyribonucleotide)n+m (86% nick-closing activity when compared with ATP); Hyperthermus butylicus, Hyperthermus butylicus DSM Z 5456 [Kim 2013]

Metals and ions:
- Mg2+ (both Mg2+ and Mn2+ support the maximum enzyme activity at a concentration of 5 mM and 7 mM respectively); Sulfophobococcus zilligii [Sun 2008]
- Mg2+ (the activity is highly dependent on MgCl2 or MnCl2 with maximal activity above 5 mM MgCl2 and 2 mM MnCl2); Hyperthermus butylicus [Kim 2013]
- Mn2+ (both Mg2+ and Mn2+ support the maximum enzyme activity at a concentration of 5 mM and 7 mM respectively); Sulfophobococcus zilligii [Sun 2008]
- Mn2+ (the activity is highly dependent on MgCl2 or MnCl2 with maximal activity above 5 mM MgCl2 and 2 mM MnCl2); Hyperthermus butylicus [Kim 2013]

Subunits:
- x * 68000, SDS-PAGE; Hyperthermus butylicus [Kim 2013]
- x * 70000, enzyme with His-tag, SDS-PAGE; Sulfophobococcus zilligii [Sun 2008]

Molecular weight:
- 68000 Da (x * 68000, SDS-PAGE); Hyperthermus butylicus [Kim 2013]
- 70000 Da (x * 70000, enzyme with His-tag, SDS-PAGE); Sulfophobococcus zilligii [Sun 2008]

pH optimum:
- 7; Sulfophobococcus zilligii [Sun 2008]
- 8 (in Tris-HCl buffer); Hyperthermus butylicus [Kim 2013]

pH range:
- 5-8 (pH 5.0: about 75% of maximal activity, pH 8.0: about 55% of maximal activity); Sulfophobococcus zilligii [Sun 2008]
- 6.5-9 (pH 6.5: about 90% of maximal activity, 9.0: about 95% of maximal activity); Hyperthermus butylicus [Kim 2013]

Temperature optimum:
- 75 °C; Sulfophobococcus zilligii, Hyperthermus butylicus [Sun 2008, Kim 2013]

Temperature range:
- 60-80 °C (60°C: about 55% of maximal activity, 80°C: about 60% of maximal activity); Hyperthermus butylicus [Kim 2013]
- 65-90 °C (65°C: about 40% of maximal activity, 90°C: about 40% of maximal activity); Sulfophobococcus zilligii [Sun 2008]

Thermal stability:
- 75 °C (the enzyme reaches its maximum activity when incubated at 75°C for 1 h and gradually loses its activity thereafter); Sulfophobococcus zilligii [Sun 2008]
- 94 °C (2.3 h, about 50% loss of activity); Hyperthermus butylicus [Kim 2013]
- 95 °C (half-life: 2.6 h); Sulfophobococcus zilligii [Sun 2008]
- 99 °C (half-life: 1.7 h); Hyperthermus butylicus [Kim 2013]

Crystal structure:
- crystals are obtained by the microbatch crystallization method at 22°C, 2.9 A resolution using synchrotron radiation. The crystals belong to space group P1, with unit-cell parameters a = 63.7 A, b = 77.1 A, c = 77.8 A, alpha = 83.4°, beta = 82.4°, gamma = 74.6°; Sulfophobococcus zilligii [Supangat 2010]

Cloning:
- expressed under control of the T7lac promoter of pTARG in Escherichia coli BL21-Codon-Plus(DE3)-RIL; Hyperthermus butylicus [Kim 2013]
- expression in Escherichia coli with a hexahistidine tag at the C-terminus; Sulfophobococcus zilligii [Supangat 2010]

Names used:
- Hbu DNA ligase; Hyperthermus butylicus [Kim 2013]
- multiple cofactor-dependent DNA ligase (ambiguous); Sulfophobococcus zilligii [Supangat 2010]
- Szi DNA ligase; Sulfophobococcus zilligii [Sun 2008]

References:
[Sun 2008] Sun, Y.; Seo, M.S.; Kim, J.H.; Kim, Y.J.; Kim, G.A.; Lee, J.I.; Lee, J.H.; Kwon, S.T. Novel DNA ligase with broad nucleotide cofactor specificity from the hyperthermophilic crenarchaeon Sulfophobococcus zilligii: influence of ancestral DNA ligase on cofactor utilization (2008), Environ. Microbiol., 10, 3212-3224.
[Supangat 2010] Supangat, S.; An, Y.J.; Sun, Y.; Kwon, S.T.; Cha, S.S. Purification, crystallization and preliminary crystallographic analysis of a multiple cofactor-dependent DNA ligase from Sulfophobococcus zilligii (2010), Acta Crystallogr. Sect. F, 66, 1583-1585.
[Kim 2013] Kim, J.H.; Lee, K.K.; Sun, Y.; Seo, G.J.; Cho, S.S.; Kwon, S.H.; Kwon, S.T. Broad nucleotide cofactor specificity of DNA ligase from the hyperthermophilic crenarchaeon Hyperthermus butylicus and its evolutionary significance (2013), Extremophiles, 17, 515-522.